Organism: Listeria monocytogenes serovar 1/2a (strain ATCC BAA-679 / EGD-e)

Sub-pathway: chorismate from D-erythrose 4-phosphate and phosphoenolpyruvate
Step 2 of 7: 3-dehydroquinate synthase, gene aroB (lmo1927), UniProt Q8Y5X6, EC 4.2.3.4
  7-phospho-2-dehydro-3-deoxy-D-arabino-heptonate = 3-dehydroquinate + phosphate [RHEA:21968]
  Cofactors: NAD(+), Co(2+), Zn(2+)
  Location: Cytoplasm
  Function: Catalyzes the conversion of 3-deoxy-D-arabino-heptulosonate 7-phosphate (DAHP) to dehydroquinate (DHQ).
  Evidence for the pathway: by sequence model
Step 3 of 7: 3-dehydroquinate dehydratase, gene aroD (lmo0491), UniProt Q8Y9N4, EC 4.2.1.10
  3-dehydroquinate = 3-dehydroshikimate + H2O [RHEA:21096]
  Function: Involved in the third step of the chorismate pathway, which leads to the biosynthesis of aromatic amino acids. Catalyzes the cis-dehydration of 3-dehydroquinate (DHQ) and introduces the first double bond of the aromatic ring to yield 3-dehydroshikimate.
  Evidence for the pathway: by sequence model
Step 4 of 7: Shikimate dehydrogenase (NADP(+)), gene aroE (lmo0490), UniProt Q8Y9N5, EC 1.1.1.25
  shikimate + NADP(+) = 3-dehydroshikimate + NADPH + H(+) [RHEA:17737]
  Evidence for the pathway: by sequence model
Step 6 of 7: 3-phosphoshikimate 1-carboxyvinyltransferase, gene aroA (lmo1923), UniProt Q8Y5Y0, EC 2.5.1.19
  3-phosphoshikimate + phosphoenolpyruvate => 5-O-(1-carboxyvinyl)-3-phosphoshikimate + phosphate [RHEA:21256]
  Location: Cytoplasm
  Function: Catalyzes the transfer of the enolpyruvyl moiety of phosphoenolpyruvate (PEP) to the 5-hydroxyl of shikimate-3-phosphate (S3P) to produce enolpyruvyl shikimate-3-phosphate and inorganic phosphate.
  Evidence for the pathway: by sequence model
Step 7 of 7: Chorismate synthase, gene aroC (lmo1928), UniProt Q8Y5X5, EC 4.2.3.5
  5-O-(1-carboxyvinyl)-3-phosphoshikimate = chorismate + phosphate [RHEA:21020]
  Cofactors: FMNH2
  Function: Catalyzes the anti-1,4-elimination of the C-3 phosphate and the C-6 proR hydrogen from 5-enolpyruvylshikimate-3-phosphate (EPSP) to yield chorismate, which is the branch point compound that serves as the starting substrate for the three terminal pathways of aromatic amino acid biosynthesis. This reaction introduces a second double bond into the aromatic ring system.
  Evidence for the pathway: by sequence model

Pathway: chorismate biosynthesis (metabolic intermediate biosynthesis) in Listeria monocytogenes serovar 1/2a (strain ATCC BAA-679 / EGD-e).
